Target: WNT10A
Organism: Homo sapiens
Identifier: Q9GZT5
Protein name: Protein Wnt-10a

Regulation collected from pathway and interaction resources:
DKK1 (Dickkopf-related protein 1) inhibits WNT10A [ACSN, CellChatDB-cofactors; PMID 11448771, 17804805, 22807036]
Signalling regulators without a cited paper, each inhibits WNT10A: CER1, SFRP1, SFRP2, SFRP4, SFRP5, WIF1 [CellChatDB-cofactors, Wang]; DKK2, DKK4, DRAXIN, IGFBP4, NOTUM, SERPINF1, SOST, SOSTDC1 [CellChatDB-cofactors]; FRZB [CellChatDB-cofactors, CellPhoneDB]
Signalling regulators without a cited paper, each activates WNT10A: GLI1, GLI2, GLI3 [Wang]; PORCN [CellChatDB-cofactors, Wang]; RSPO1, RSPO2, RSPO3, RSPO4 [CellChatDB-cofactors]
hsa-miR-378a-3p targets the mRNA of WNT10A [miRTarBase; PMID 27832641, 32829178]
hsa-miR-148a targets the mRNA of WNT10A [miRTarBase; PMID 35958896]
hsa-miR-361-3p targets the mRNA of WNT10A [miRTarBase; PMID 33299350]

Intercellular roles and location: ecm, extracellular, ligand, secreted